SynGO synapse annotation of Atp2b1
Organism: Rattus norvegicus
Type: Gene Ontology causal activity model
Rationale: PMCA1 is highly enriched in docked vesicles / active zone membrane fractions. Similar ratio found for PMCA2 in the same paper. 18/01/2017 Pim Note - Because enriched in AZ and not in free SV AT2B1 is presumably localized to the AZ membrane, not in SVs. - protein has TM domains. Experimental description: To isolate docking complexes from rat brain, we first prepared synaptosomes and subjected them to limited proteolysis to dissociate pre- and postsynaptic membranes (Figure 1A). p. 286
Gene products: Atp2b1

Annotated activities:
1. activity of Atp2b1 [cell fractionation, immunodetection assay, mass spectrometry: PMID 23622064]
   occurs in: presynaptic active zone membrane (part of GABA-ergic synapse (part of brain)) [PMID 23622064]

2. activity of Atp2b1 [cell fractionation, immunodetection assay, mass spectrometry: PMID 23622064]
   occurs in: presynaptic active zone membrane (part of glutamatergic synapse (part of brain)) [PMID 23622064]